Proposed mechanism for D10G-mediated suppression of NFKB-regulated gene expression
1-Dehydro-[10]-gingerdione from ginger inhibits IKKβ activity for NF-κB activation and suppresses NF-κB-regulated expression of inflammatory genes. Hwa Young Lee, et al. Br J Pharmacol. 2012 Sep;167(1):128-140. PMC3448918, F8

Proposed mechanism for D10G-mediated suppression of NF-κB-regulated gene expression. D10G directly inhibits IKKβ activity, catalysing IκBα phosphorylation in the cytoplasm of macrophages activated by TLR2/6, TLR4 or TLR5 agonist. This mechanism of action disrupts downstream signalling events such as IκBα degradation and the nuclear import of NF-κB in the canonical pathway of NF-κB activation and sequentially suppresses NF-κB-regulated expression of iNOS, COX-2 and IL-6.

Candidate Homo sapiens genes, from OCR of the figure and alias matching: TLR2, TLR5, TLR4
